Ortholog: MFS transporter, SP family, solute carrier family 2 (myo-inositol transporter), member 13
KEGG ortholog K08150
Symbol: SLC2A13, ITR

Functional classification:
  KEGG Orthology (KO) > Brite Hierarchies > Protein families: signaling and cellular processes > Transporters
  Transporters > Solute carrier family (SLC) > SLC2: Facilitative GLUT transporter
  Transporters > Major facilitator superfamily (MFS) > Sugar transporters > Sugar porter (SP) family

Genes in model organisms:
  Homo sapiens (human): SLC2A13
  Mus musculus (house mouse): Slc2a13
  Caenorhabditis elegans (nematode): hmit-1.3, hmit-1.1, hmit-1.2
  Saccharomyces cerevisiae (budding yeast): CIN10, ITR1, ITR2
  Arabidopsis thaliana (thale cress): INT2, INT3, INT1, INT4
  Rattus norvegicus (rat): Slc2a13
  Danio rerio (zebrafish): slc2a13a, slc2a13b
  Schizosaccharomyces pombe (fission yeast): itr2, itr1
  Oryza sativa japonica (Japanese rice): 4336250, 4336377, 4342413

Cross-references:
  COG: COG0477
  TC: 2.A.1.8 2.A.1.1.25 2.A.1.1.62 2.A.1.1.63 2.A.1.1.66

References:
  Uldry M et al. Identification of a mammalian H(+)-myo-inositol symporter expressed predominantly in the brain. EMBO J 20:4467-77 (2001) doi:10.1093/emboj/20.16.4467
  Schneider S et al. Arabidopsis INOSITOL TRANSPORTER4 mediates high-affinity H+ symport of myoinositol across the plasma membrane. Plant Physiol 141:565-77 (2006) doi:10.1104/pp.106.077123
  Nikawa J et al. Isolation and characterization of two distinct myo-inositol transporter genes of Saccharomyces cerevisiae. J Biol Chem 266:11184-91 (1991) PMID:2040626
